Organism: Homo sapiens
Source: DisGeNet, disease

Members (4):
1. CSF2, DNAJC21, ERCC6L2, SRP72

Category: Bone marrow failure syndrome 2